Ligand: [D-Trp12]PTH-(7-34) (bovine)
Type: peptide

Targets:
- PTH2 receptor [PTH2R] (antagonist; pIC50 7.3; human; PMID 11602681)
- PTH2 receptor [Pth2r] (antagonist; pIC50 6.3; rat; PMID 11602681)